EC 4.2.3.159: tsukubadiene synthase (BRENDA)

Protein:
- STSU_20912 (I2N045); Streptomyces tsukubensis, Streptomyces tsukubensis NRRL 18488 [Rabe 2017, Yamada 2015]

Natural substrates and products:
- geranylgeranyl diphosphate -> tsukubadiene + diphosphate; Streptomyces tsukubensis, Streptomyces tsukubensis NRRL 18488 [Yamada 2015]

Substrates and products:
- geranylgeranyl diphosphate -> tsukubadiene + diphosphate (tsukubadiene i.e. (1S,3aS,5Z,7aS,10aR,11Z)-1,5,8,8,10a-pentamethyl-2,3,3a,4,7,7a,8,9,10,10a-decahydro-1H-dicyclopenta[a,d][9]annulene); Streptomyces tsukubensis, Streptomyces tsukubensis NRRL 18488 [Yamada 2015]
- geranylgeranyl diphosphate -> tsukubadiene + diphosphate (tsukubadiene i.e. (1S,3aS,5Z,7aS,10aR,11Z)-1,5,8,8,10a-pentamethyl-2,3,3a,4,7,7a,8,9,10,10a-decahydro-1H-dicyclopenta[a,d][9]annulene. No activity with geranyl diphosphate and farnesyl diphosphate. Cyclization mechanism: The first elementary reaction proceeds by 1,11-Si-cyclization of geranylgeranyl diphosphate. In this step, the same absolute configuration at C11 is installed and is not changed during the further process); Streptomyces tsukubensis, Streptomyces tsukubensis NRRL 18488 [Rabe 2017]

Cloning:
- expression in Escherichia coli; Streptomyces tsukubensis [Rabe 2017]
- expression in Streptomyces avermitilis SUKA22; Streptomyces tsukubensis [Yamada 2015]

Names used:
- STSU_20912; Streptomyces tsukubensis [Yamada 2015]
- TdS; Streptomyces tsukubensis [Rabe 2017]

References:
[Rabe 2017] Rabe, P.; Rinkel, J.; Dolja, E.; Schmitz, T.; Nubbemeyer, B.; Luu, T.H.; Dickschat, J.S. Mechanistic investigations of two bacterial diterpene cyclases: spiroviolene synthase and tsukubadiene synthase (2017), Angew. Chem. Int. Ed. Engl., 56, 2776-2779.
[Yamada 2015] Yamada, Y.; Arima, S.; Nagamitsu, T.; Johmoto, K.; Uekusa, H.; Eguchi, T.; Shin-ya, K.; Cane, D.E.; Ikeda, H. Novel terpenes generated by heterologous expression of bacterial terpene synthase genes in an engineered Streptomyces host (2015), J. Antibiot., 68, 385-394.